# AT3G49190
Organism: Arabidopsis thaliana

Ligands in cell-cell communication lists:
- PAP3 (Purple acid phosphatase 3): listed by PlantPhoneDB; from IntAct